STARD6, StAR-related lipid transfer (START) domain containing 6 (Macaca mulatta)
============================================================

Lipid-related gene in the LIPID MAPS Proteome Database (LMP014932). Gene ID 694051. UniProt F7GLT4.

Alternate names: StAR-related lipid transfer (START) domain containing 6;
Map Location: chromosome:18
Similarity: Contains START domain.
GO function: lipid binding (IEA)
Domains: START-like domain; START_lipid-bd_dom